# PIGA, phosphatidylinositol glycan anchor biosynthesis, class A (Homo sapiens)

Lipid-related gene in the LIPID MAPS Proteome Database (LMP001689). Gene ID 5277. UniProt P37287.

Synonyms: GPI3; MCAHS2; PIG-A; PNH1
Alternate names: phosphatidylinositol N-acetylglucosaminyltransferase subunit A; GPI anchor biosynthesis; GLCNAC-PI synthesis protein; class A GlcNAc-inositol phospholipid assembly protein; phosphatidylinositol-glycan biosynthesis, class A protein
Map Location: Xp22.1
EC Number: 2.4.1.198
Summary: This gene encodes a protein required for synthesis of N-acetylglucosaminyl phosphatidylinositol (GlcNAc-PI), the first intermediate in the biosynthetic pathway of GPI anchor. The GPI anchor is a glycolipid found on many blood cells and which serves to anchor proteins to the cell surface. Paroxysmal nocturnal hemoglobinuria, an acquired hematologic disorder, has been shown to result from mutations in this gene. Alternate splice variants have been characterized. A related pseudogene is located on chromosome 12. [provided by RefSeq, Jun 2010]
Catalytic Activity: UDP-N-acetyl-D-glucosamine + 1-phosphatidyl- 1D-myo-inositol = UDP + 6-(N-acetyl-alpha-D-glucosaminyl)-1- phosphatidyl-1D-myo-inositol.
Disease: Multiple congenital anomalies-hypotonia-seizures syndrome 2 (MCAHS2) [MIM
Disease: Paroxysmal nocturnal hemoglobinuria 1 (PNH1) [MIM
Function: Necessary for the synthesis of N-acetylglucosaminyl- phosphatidylinositol, the very early intermediate in GPI-anchor biosynthesis.
Pathway: Glycolipid biosynthesis; glycosylphosphatidylinositol- anchor biosynthesis.
Similarity: Belongs to the glycosyltransferase group 1 family. Glycosyltransferase 4 subfamily.
Subcellular Location: Endoplasmic reticulum membrane; Single-pass membrane protein.
Subunit: Associates with PIGC, PIGH, PIGP, PIGQ and DPM2. The latter is not essential for activity. Interacts directly with PIGY.
KEGG pathways: Glycosylphosphatidylinositol(GPI)-anchor biosynthesis; Metabolic pathways
Reactome pathways: Synthesis of glycosylphosphatidylinositol (GPI)
GO function: phosphatidylinositol N-acetylglucosaminyltransferase activity (TAS); UDP-glycosyltransferase activity (TAS)
GO process: cellular protein metabolic process (TAS); C-terminal protein lipidation (TAS); GPI anchor biosynthetic process (TAS); positive regulation of metabolic process (TAS); post-translational protein modification (TAS); preassembly of GPI anchor in ER membrane (TAS)
GO component: endoplasmic reticulum membrane (IDA); glycosylphosphatidylinositol-N-acetylglucosaminyltransferase (GPI-GnT) complex (IDA); integral component of membrane (IEA); membrane (IDA)
Domains: Glycosyl transferase, family 1; PIGA, GPI anchor biosynthesis